MNXR205224: reaction in the MetaNetX namespace

Reaction: CMP (MNXM1103302) + VI3NeuAc-nLc6Cer (MNXM1560553) = CMP-N-acetyl-beta-neuraminate (MNXM1103953) + alpha-D-galactose 1-phosphate (MNXM1364213)
Not balanced or not checked.

The same reaction in each source database:
- VMH HMR_0910: CMP-N-acetyl-beta-neuraminate(2-) + i-antigen => h + VI3NeuAc-nLc6Cer + CMP
- VMH ST3GAL62g: i-antigen + CMP-N-acetyl-beta-neuraminate(2-) => h + VI3NeuAc-nLc6Cer + CMP
